hexacosanoate + glycine = N-hexacosanoylglycine + H2O
Rhea reaction RHEA:47124

Left side:
- hexacosanoate [cerotate]: CHEBI:31013; formula C26H51O2, charge -1; SMILES CCCCCCCCCCCCCCCCCCCCCCCCCC(=O)[O-]
- glycine [glycine zwitterion]: CHEBI:57305; formula C2H5NO2, charge 0; SMILES [NH3+]CC(=O)[O-]
Right side:
- N-hexacosanoylglycine [N-hexacosanoylglycinate]: CHEBI:87414; formula C28H54NO3, charge -1; SMILES CCCCCCCCCCCCCCCCCCCCCCCCCC(=O)NCC(=O)[O-]
- H2O [water]: CHEBI:15377; formula H2O, charge 0; SMILES O
Reaction SMILES (left to right): CCCCCCCCCCCCCCCCCCCCCCCCCC(=O)[O-].[NH3+]CC(=O)[O-]>>CCCCCCCCCCCCCCCCCCCCCCCCCC(=O)NCC(=O)[O-].[H]O[H]
Status: approved, chemically balanced.
Gene Ontology function: GO:0004046 aminoacylase activity
Specific form of: an N-(fatty acyl)-glycine + H2O = a fatty acid + glycine (RHEA:49796)
